# Glycerophosphodiester
KEGG compound C03120

Properties
- Formula: C3H8O6PR

Reactions
- Glycerophosphodiester + H2O <=> Alcohol + sn-Glycerol 3-phosphate (R00857, EC 3.1.4.46)

Comment
- Generic compound in reaction hierarchy

Cross-references
- PubChem: 6013
